# 5alpha-Androstan-3beta,17beta-diol
KEGG compound C12525

Properties
  Formula: C19H32O2
  Exact mass: 292.2402
  Mol weight: 292.46

Reactions
  5alpha-Androstan-3beta,17beta-diol + NADP+ <=> Dihydrotestosterone + NADPH + H+ (R04344, EC 1.1.1.210)

Classification
  Lipids > ST  Sterol lipids > ST02 Steroids > ST0202 C19 steroids (androgens) and derivatives

Cross-references
  CAS: 571-20-0
  PubChem: 582915
  ChEBI: 18329
  LIPIDMAPS: LMST02020053
  PDB-CCD: AOM[PDBj]
  NIKKAJI: J58.219K
